Pathway figure: Toxic-EXOs-mediated indirect hepatotoxicity
Paper: Multi-lineage hepatic organoids reveal toxic exosome mediated indirect hepatotoxicity. Lei Sun, et al. Nat Commun. 2026;17(NA). PMC13031851, F8
Text mining of the figure suggests these Homo sapiens genes: HNRNPA2B1, DGCR8, XIAP

Caption: 3D MLHOs are used to identify IMP as an indirect hepatotoxic drug. IMP acts on TRKB expressed by HSCs, activating the p53/hnRNPA2B1/DGCR8 pathway and selectively enriching miR-34 in HSCs-derived exosomes. These miR-34-enriched toxic-EXOs are transferred to HEPs, where miR-34 suppresses XIAP, activates caspase-3 and induces apoptosis. Created in BioRender. Lab, D. (2026) https://BioRender.com/x8e979z
